Nucleoside diphosphate kinase, mitochondrial (gene NME4, UniProt O00746, HMDBP00106, locus 16p13.3); also called NDK, NDP kinase, mitochondrial, NDPKD, Nucleoside diphosphate kinase D, nm23-H4

Organism: Homo sapiens
EC: 2.7.4.6
Location: Mitochondrion intermembrane space
General function: Involved in nucleoside diphosphate kinase activity
Specific function: Major role in the synthesis of nucleoside triphosphates other than ATP (By similarity).
Domains: NDK (PF00334)

Reactions:
Adenosine triphosphate + nucleoside diphosphate = ADP+nucleoside triphosphate (experimental data)
reaction R00124 (experimental data)
reaction R00156 (experimental data)
reaction R00330 (experimental data)
reaction R00570 (experimental data)
reaction R00722 (experimental data)
reaction R01137 (experimental data)
reaction R01857 (experimental data)
reaction R02093 (experimental data)
reaction R02326 (experimental data)
reaction R02331 (experimental data)
reaction R03530 (experimental data)

Associated metabolites:
Magnesium; Cytidine triphosphate; Inosine triphosphate; Uridine triphosphate; Uridine 5'-diphosphate; Adenosine triphosphate; dCTP; Deoxyuridine triphosphate; Guanosine diphosphate; dCDP; Guanosine triphosphate; dTDP; ADP; Thymidine 5'-triphosphate; dGTP; dADP; Deoxyadenosine triphosphate; CDP; IDP; dIDP; 2'-Deoxyinosine triphosphate; dGDP; dUDP

Pathways:
Purine metabolism (map00230); Pyrimidine metabolism (map00240)

Gene Ontology:
Biological process: nucleobase-containing small molecule interconversion; CTP biosynthetic process; GTP biosynthetic process; UTP biosynthetic process; nucleoside metabolic process
Cellular component: mitochondrial inner membrane; mitochondrial intermembrane space
Function: binding; catalytic activity; phosphotransferase activity, phosphate group as acceptor; transferase activity; transferase activity, transferring phosphorus-containing groups; nucleoside binding; purine nucleoside binding; adenyl nucleotide binding; adenyl ribonucleotide binding; atp binding; nucleoside diphosphate kinase activity
Molecular function: metal ion binding; ATP binding; nucleoside diphosphate kinase activity
Process: metabolic process; nitrogen compound metabolic process; cellular nitrogen compound metabolic process; nucleobase, nucleoside, nucleotide and nucleic acid metabolic process; nucleobase, nucleoside and nucleotide metabolic process; nucleoside phosphate metabolic process; nucleotide metabolic process; pyrimidine nucleotide metabolic process; pyrimidine nucleotide biosynthetic process; ctp biosynthetic process; pyrimidine nucleoside triphosphate biosynthetic process; pyrimidine ribonucleoside triphosphate biosynthetic process; utp biosynthetic process; purine nucleotide metabolic process; purine nucleotide biosynthetic process; purine nucleoside triphosphate biosynthetic process; purine ribonucleoside triphosphate biosynthetic process; gtp biosynthetic process

References:
PMID 15489334, PMID 19608861, PMID 15616553, PMID 9099850, PMID 11157797, PMID 10799505